AARS2
Type: protein
Organism: Homo sapiens
Identifier: Q5JTZ9
Protein name: Alanine--tRNA ligase, mitochondrial

Curated causal relations that act on it:
1. ATF4 (Cyclic AMP-dependent transcription factor ATF-4) increases the expression of AARS2 by transcriptional regulation.
  Evidence (PMID 33384352; Homo sapiens): QRICH1 promotes the expression of translation-related genes. our combined ChIP-seq and RNA-seq analyses identified that QRICH1 and ATF4 were enriched at the promoters of these specific tRNA synthetases, and that ER stress positively regulated their transcription (Fig. 4I). Together, these findings suggest that QRICH1 and ATF4 modulate tRNA metabolic processes to promote secreted protein synthesis during ER stress.